Core‐shell manganese phosphate nanomodulator enhances anti‐tumor immunotherapy via bidirectional reprogramming of the tumor microenvironment
Cancer Immunotherapy Based on the Bidirectional Reprogramming of the Tumor Microenvironment by a “Brakes Off/ Step on the Accelerator” Core‐Shell Manganese Phosphate/siPD‐L1 Modulator. Fei Xia, et al. Exploration (Beijing). 2025 Jun;5(3). PMC12199384, F1

Schematic diagram of core‐shell manganese phosphate nanomodulator enhances anti‐tumor immunotherapy via bidirectional reprogramming of the tumor microenvironment. (A) Assembly of AHA@MnP/siPD‐L1 NPs; (B) The “Brakes off/Step on the accelerator” strategy of bidirectional reprogramming of the tumor immune microenvironment to exert the effect of combined immunotherapy: (1) overloaded Mn2+ in the cytosol induce ICD to release DAMPs and Mn2+ to activate the cGAS‐STING pathway of DCs, thereby inducing the proliferation and maturation of immune cells and promoting CD8+ T cells infiltration in tumors tissue; (2) siPD‐L1 knockdown the PD‐L1 expression of tumor cells to restore the CD8+ T cell function

Candidate Homo sapiens genes, from OCR of the figure and alias matching: CD44, HMGB1, CD4, ADA
